Phosphatidylethanolamine biosynthesis in Clostridium perfringens (strain SM101 / Type A)

Class: Phospholipid metabolism

Sub-pathway: phosphatidylethanolamine from CDP-diacylglycerol
Step 2 of 2: Phosphatidylserine decarboxylase proenzyme, gene psd (CPR_0033), UniProt Q0SWT6, EC 4.1.1.65
  a 1,2-diacyl-sn-glycero-3-phospho-L-serine + H(+) = a 1,2-diacyl-sn-glycero-3-phosphoethanolamine + CO2 [RHEA:20828]
  Cofactors: pyruvate
  Location: Cell membrane; Peripheral membrane protein
  Evidence for the pathway: by sequence model
